methylmercuric chloride
Xenopus laevis, Comparative Toxicogenomics Database, MeSH C004925

Effects on cell and tissue processes:
- methylmercuric chloride results in increased chloride transmembrane transport, in Oocytes (PMID 27720918)
